Compound: 4,4'-Diapolycopenedial
KEGG compound C19798
Also called: 4,4'-Diapolycopene-4,4'-dial

Properties:
Formula: C30H36O2
Exact mass: 428.2715
Mol weight: 428.60

Reactions:
4,4'-Diapolycopene + 4 Reduced acceptor + 4 Oxygen <=> 4,4'-Diapolycopenedial + 4 Acceptor + 6 H2O (R09671, EC 1.14.99.44)
4,4'-Diapolycopenedial + 2 H2O + 2 Acceptor <=> 4,4'-Diapolycopene-4,4'-dioate + 2 Reduced acceptor (R11914, EC 1.2.99.10)

Pathways:
Carotenoid biosynthesis (map00906)
Biosynthesis of secondary metabolites (map01110)

Classification:
Lipids > PR  Prenol lipids > PR01 Isoprenoids > PR0106 C30 isoprenoids (triterpenes) > PR010601 Acyclic triterpenoids

Cross-references:
PubChem: 135626265
LIPIDMAPS: LMPR0106010053
KNApSAcK: C00023142
